indole-3-acetate inactivation V (MetaCyc pathway; reactions matched in BKMS-react)

-  (EC 6.3): (indol-3-yl)acetate + L-valine + ATP = H+ + (indol-3-yl)acetyl-L-valine + AMP + diphosphate
   note: This reaction has not been experimentally verified, but IAA-Val appears to be a precursor for the 6-OH-IAA-Val compound identified in Arabidopsis |CITS: [17548096]|. IAA-amino acid conjugates studied in Arabidopsis thaliana are formed through the action of GH3 family members that catalyze this reaction |CITS: [15659623]|. ; natural substrates
   ids: MetaCyc RXN-9083
-  (EC 6.3): (indol-3-yl)acetate + L-phenylalanine + ATP = H+ + (indol-3-yl)acetyl-L-phenylalanine + AMP + diphosphate
   note: This reaction has not been experimentally verified, but IAA-Phe appears to be a precursor for the 6-OH-IAA-Phe compound identified in Arabidopsis |CITS: [17548096]|. IAA-amino acid conjugates studied in Arabidopsis thaliana are formed through the action of GH3 family members that catalyze this reaction |CITS: [15659623]|. ; natural substrates
   ids: MetaCyc RXN-9084
- no enzyme assigned: (indol-3-yl)acetyl-L-valine = (6-hydroxy-indol-3-yl)acetyl-L-valine
   note: natural substrates
   ids: MetaCyc RXN-9079
- no enzyme assigned: (indol-3-yl)acetyl-L-phenylalanine = (6-hydroxy-indol-3-yl)acetyl-L-phenylalanine
   note: natural substrates
   ids: MetaCyc RXN-9080
Gene names in square brackets are Swiss-Prot proteins with that EC number.